Pyridoxal 5'-phosphate salvage in Rhodococcus jostii (strain RHA1)

Class: Cofactor metabolism

Sub-pathway: pyridoxal 5'-phosphate from pyridoxamine 5'-phosphate
Step 1 of 1: Pyridoxine/pyridoxamine 5'-phosphate oxidase, gene pdxH (RHA1_ro04994), UniProt Q0S6R1, EC 1.4.3.5
  pyridoxamine 5'-phosphate + O2 + H2O = pyridoxal 5'-phosphate + H2O2 + NH4(+) [RHEA:15817]
  pyridoxine 5'-phosphate + O2 = pyridoxal 5'-phosphate + H2O2 [RHEA:15149]
  Cofactors: FMN
  Function: Catalyzes the oxidation of either pyridoxine 5'-phosphate (PNP) or pyridoxamine 5'-phosphate (PMP) into pyridoxal 5'-phosphate (PLP).
  Evidence for the pathway: by sequence model

Sub-pathway: pyridoxal 5'-phosphate from pyridoxine 5'-phosphate
Step 1 of 1: Pyridoxine/pyridoxamine 5'-phosphate oxidase, gene pdxH (RHA1_ro04994), UniProt Q0S6R1, EC 1.4.3.5
  pyridoxamine 5'-phosphate + O2 + H2O = pyridoxal 5'-phosphate + H2O2 + NH4(+) [RHEA:15817]
  pyridoxine 5'-phosphate + O2 = pyridoxal 5'-phosphate + H2O2 [RHEA:15149]
  Cofactors: FMN
  Evidence for the pathway: by sequence model
